Non-homologous end joining (NHEJ)

Organism: Gallus gallus
Source: Reactome R-GGA-353423; GO: double-strand break repair via nonhomologous end joining (GO:0006303)

The NHEJ pathway is initiated in response to the formation of a DNA double-strand break (DSB) induced by a DNA-damaging agent such as ionizing radiation. First, the Ku70/80 heterodimer binds to the ends of the DSB. The catalytic subunit of the DNA-dependent protein kinase (DNA-PKcs) is then recruited to DNA-bound Ku to form the DNA-PK holoenzyme. The ends of the break are brought together as two molecules of DNA-PK (one at each end of the break) are joined in a synaptic complex. Following the formation of the synaptic complex, the XRCC4/DNA ligase IV complex is recruited. Prior to end rejoining by ligation, repair protein factors must be removed from the DNA. Both Mg-ATP and the protein kinase activity of DNA-PKcs are required for NHEJ. NHEJ has been suggested as the main pathway for rejoining of IR-induced DSBs in vertebrates. The involvement of homologous recombination repair (HRR) has been postulated to occur only after initial rejoining by NHEJ.
Evidence (PubMed): 16807135

Parent pathway: Double strand break repair

Steps in order:

(1) Association of Ku heterodimer with ends of DNA double-strand breaks
DNA double-strand break ends + Ku-heterodimer complex -> Ku:DNA DSB ends
Takes place in: nucleoplasm
A DNA double strand break results when two single strand breaks (i.e. cleavage of the phosphodiester backbone) occur within a 10 bp distance. The Ku70/80 heterodimer binds to the ends of the double strand break. Ku can then translocate inwards from the site of the break in an ATP-independent manner.
Where:
  Ku-heterodimer complex = complex of XRCC5 (Unknown), DNA-repair protein XRCC6
  Ku:DNA DSB ends = complex of Ku-heterodimer complex, DNA double-strand break ends
Evidence (PubMed): 9736627
Leads to: step 2, step 3

(2) Autophosphorylation of DNA-PKcs
PRKDC/XRCC7 + ATP -> Phospho-DNA-PKcs (PRKDC) + ADP
Takes place in: nucleoplasm
Catalysed by: PRKDC/XRCC7, DNA-dependent protein kinase activity (EC 2.7.11.1)
DNA-dependent protein kinase (DNA-PK), a member of PI3-kinase family, undergoes autophosphorylation at unknown residues. This reaction is inferred from the better-studied human autophosphorylation reaction.
Where:
  Phospho-DNA-PKcs (PRKDC): with phosphorylated residue
Leads to: step 3

(3) Association of DNA-PKcs with Ku-bound ends of DNA double-strand breaks
Phospho-DNA-PKcs (PRKDC) + Ku:DNA DSB ends -> DNA-PK-Ku-DNA complex
Takes place in: nucleoplasm
Non homologous end joining (NHEJ) requires DNA dependent protein kinase (DNA-PK) for DSB repair. DNA PK is comprised by a catalytic subunit (DNA-PKcs) and a heterodimer of the Ku70 and Ku80 DNA-binding regulatory subunits. DNA-PKcs is recruited to the complex of Ku bound to the DNA end, causing Ku to translocate inwards (away from the break). This forms the DNA-PK/Ku complex (DNA-PKcs plus Ku70/Ku80) at each end of the DNA double strand break. Ku and DNA-PKcs play essential roles in double stranded DNA break repair and V(D)J recombination and have been implicated in the transcriptional regulation of specific genes. Ku functions as a docking module for homeodomain proteins, allowing phosphorylation by DNA-PK. The Ku complex has also been implicated as an inhibitory factor for HR-mediated DNA repair, perhaps by competing with factors involved in HR for DSB recognition.
Where:
  DNA-PK-Ku-DNA complex = complex of Phospho-DNA-PKcs (PRKDC), Ku:DNA DSB ends
Evidence (PubMed): 11577093, 13678345, 11279128
Leads to: step 4

(4) Interaction between two DNA-PK:DNA complexes at opposing ends of DNA DSB
2 DNA-PK-Ku-DNA complex -> DNA-PK synaptic complex
Takes place in: nucleoplasm
The DNA-PK-Ku complex translocates away from the DSB. Subsequently, two DNA-PK-DNA complexes, one on either side of the break, interact to bring the DNA ends together in synaptic complex. This reaction is inferred from its human counterpart.
Where:
  DNA-PK synaptic complex = complex of 2 DNA-PK-Ku-DNA complex
Leads to: step 5

(5) Removal of 3'-phosphoglycolate (PG) moiety from DSB ends
DNA-PK synaptic complex -> DNA-PK: DNA synaptic complex with processed (ligatable) DNA
Takes place in: nucleoplasm
Catalysed by: TDP1 (Unknown), endonuclease activity
Before rejoining of the broken DNA ends can occur, endonucleases removes possible 3' phospho-glycolate residues so that a DNA-PK synaptic complex with ligatable DNA is formed at the DSB. Rejoining of ionizing radiation (IR)-induced DNA DSBs usually follows biphasic kinetics with a fast (t(1/2): 5-30 min) component attributed to DNA PK dependent non homologous end joining (NHEJ) and a slow (t(1/2): 1-20 h) component of as yet uncharacterized reaction. In a systematic genetic study using the chicken DT40 cell line and employing a series of mutants defective in homologous recombination (HR), it was suggested that NHEJ is the main pathway for rejoining of IR-induced DNA DSBs in vertebrates. It is speculated that the contribution of homologous recombination repair (HRR) occurs at a stage after the initial rejoining.
Where:
  DNA-PK: DNA synaptic complex with processed (ligatable) DNA = complex of 2 Ligatable DNA DSB ends, DNA-PK synaptic complex
Evidence (PubMed): 11402316
Leads to: step 6

(6) Association of the XRCC4:DNA ligase IV complex with the DNA-PK:DNA synaptic complex
DNA-PK: DNA synaptic complex with processed (ligatable) DNA + XRCC4:DNA ligase IV complex -> DNA-PK:XRCC4:DNA ligase IV:DNA complex associated with ligatable DNA ends
Takes place in: nucleoplasm
A complex consisting of XRCC4 and DNA ligase IV is recruited to the DNA-PK-DNA complex. This reaction is inferred from its better-studied human counterpart.
Where:
  XRCC4:DNA ligase IV complex = complex of NHEJ1 (Unknown), DNA ligase 4 (LIG4)
  DNA-PK:XRCC4:DNA ligase IV:DNA complex associated with ligatable DNA ends = complex of DNA-PK: DNA synaptic complex with processed (ligatable) DNA, XRCC4:DNA ligase IV complex
Leads to: step 7

(7) Removal of repair proteins and ligation of the processed ends of the DNA double-strand break
2 DNA-PK:XRCC4:DNA ligase IV:DNA complex associated with ligatable DNA ends -> 4 PRKDC/XRCC7 + 2 NHEJ1 (Unknown) + 2 DNA ligase 4 (LIG4) + 4 XRCC5 (Unknown) + 4 DNA-repair protein XRCC6 + dsDNA, mutated dsDNA
Takes place in: nucleoplasm
Catalysed by: DNA-PK:XRCC4:DNA ligase IV:DNA complex associated with ligatable DNA ends, DNA ligase activity (active unit: LIG4) (EC 6.5.1)
Just before final end joining, the bound repair proteins must be released. However, the precise steps by which this happens is not known. The repair of DSB is an energy consuming event that requires DNA PK kinase activity as well (Malu et al. 2012, Hsu et al. 2002, Lee et al. 2004, Nick McElhinny et al. 2000).
Where:
  dsDNA, mutated dsDNA = any of Double Strand DNA, dsDNA with microdeletion, dsDNA with translocation
Evidence (PubMed): 22529269, 12509254, 14561766, 18046455, 10757784

Participating genes (4): LIG4, PRKDC, Unknown, XRCC6